Pathway figure: Impaired Skeletal Muscle Regeneration in the Absence of Fibrosis during Hibernation in 13-Lined Ground Squirrels
Paper: Impaired Skeletal Muscle Regeneration in the Absence of Fibrosis during Hibernation in 13-Lined Ground Squirrels. Eva Andres-Mateos, et al. PLoS One. 2012;7(11):e48884. PMC3498346, Figure 1
Automatic matches of the figure's words to Homo sapiens gene names (unchecked): PAX7, MYF6, MYF5

Caption: After skeletal muscle damage occurs, cytokines and growth factors are released from the injured blood vessels and from infiltrating inflammatory cells. As a result of these coordinated events, satellite cells undergo extensive proliferation upon activation. Activated satellite cells (also called MCPs or myoblasts) will differentiate into myotubes and fuse together with either damaged myofibers or form new myofibers, while some will undergo self-renewal to restore the satellite cell pool. If inflammatory cell infiltration and fibroblast activation persist, the aberrant tissue repair response will produce a non-functional mass of fibrotic tissue. Myogenic regulatory pathways and factors are indicated. In hibernating squirrels, activation of Wnt signaling pathway (Wnt) does not favor fibrosis formation as has been shown in other mammals (in red).
